One subsystem of iECSF_1327, a genome-scale metabolic model of Escherichia coli SE15: 16 reactions and 15 genes.

1. Dihydroxy-acid dehydratase (2,3-dihydroxy-3-methylbutanoate), EC 4.2.1.9
   (R)-2,3-Dihydroxy-3-methylbutanoate → 3-Methyl-2-oxobutanoate + H2O  (cytosol)
   Genes: ECSF_3612
   Rhea 24810, 24811; KEGG R04441; MetaNetX MNXR97358

2. 2-isopropylmalate synthase, EC 2.3.3.13
   3-Methyl-2-oxobutanoate + Acetyl-CoA + H2O → 3-Carboxy-3-hydroxy-4-methylpentanoate + Coenzyme A + H+  (cytosol)
   Genes: ECSF_0084
   Rhea 21527, 21525; KEGG R01213; MetaNetX MNXR100879

3. 2-isopropylmalate hydratase, EC 4.2.1.33
   2-Isopropylmaleate + H2O ⇌ 3-Carboxy-3-hydroxy-4-methylpentanoate  (cytosol)
   Genes: ECSF_0081 and ECSF_0082
   Rhea 16293, 16295; KEGG R03968; MetaNetX MNXR100826

4. Valine transaminase, EC 2.6.1.42, 2.6.1.6
   2-Oxoglutarate + L-Valine ⇌ 3-Methyl-2-oxobutanoate + L-Glutamate  (cytosol)
   Genes: ECSF_3611
   Rhea 24813, 24816; KEGG R01214; MetaNetX MNXR96230

5. Valine-pyruvate aminotransferase, EC 2.6.1.66
   3-Methyl-2-oxobutanoate + L-Alanine ⇌ Pyruvate + L-Valine  (cytosol)
   Genes: ECSF_3407
   Rhea 22915, 22914; KEGG R01215; MetaNetX MNXR105217

6. 2-aceto-2-hydroxybutanoate synthase, EC 2.2.1.6
   2-Oxobutanoate + H+ + Pyruvate → (S)-2-Aceto-2-hydroxybutanoate + CO2  (cytosol)
   Genes: (ECSF_3518 and ECSF_3519) or (ECSF_0087 and ECSF_0088)
   Rhea 27657, 27655; KEGG R08648; MetaNetX MNXR95260

7. Ketol-acid reductoisomerase (2-Acetolactate), EC 1.1.1.86
   (S)-2-Aceto-2-hydroxybutanoate + H+ + Nicotinamide adenine dinucleotide phosphate - reduced ⇌ (R)-2,3-Dihydroxy-3-methylpentanoate + Nicotinamide adenine dinucleotide phosphate  (cytosol)
   Genes: ECSF_3615
   Rhea 13496, 13494; MetaNetX MNXR100902

8. Dihydroxy-acid dehydratase (2,3-dihydroxy-3-methylpentanoate), EC 4.2.1.9
   (R)-2,3-Dihydroxy-3-methylpentanoate → (S)-3-Methyl-2-oxopentanoate + H2O  (cytosol)
   Genes: ECSF_3612
   Rhea 27694, 27696; KEGG R05070; MetaNetX MNXR97359

9. Isoleucine transaminase, EC 2.6.1.42
   2-Oxoglutarate + L-Isoleucine ⇌ (S)-3-Methyl-2-oxopentanoate + L-Glutamate  (cytosol)
   Genes: ECSF_3611
   Rhea 24803, 24802; KEGG R02199; MetaNetX MNXR96228

10. Leucine transaminase (irreversible), EC 2.6.1.42, 2.6.1.6, 2.6.1.67
   4-Methyl-2-oxopentanoate + L-Glutamate → 2-Oxoglutarate + L-Leucine  (cytosol)
   Genes: ECSF_3611 or ECSF_3915
   Rhea 18323, 18324; KEGG R01090; MetaNetX MNXR96229

11. Acetolactate synthase, EC 2.2.1.6
   H+ + 2 Pyruvate → (S)-2-Acetolactate + CO2  (cytosol)
   Genes: (ECSF_3518 and ECSF_3519) or (ECSF_0087 and ECSF_0088)
   Rhea 25252, 25251; KEGG R00226; MetaNetX MNXR95271

12. Ketol-acid reductoisomerase (2,3-dihydroxy-3-methylbutanoate), EC 1.1.1.86, 1.1.1.383
   (R)-2,3-Dihydroxy-3-methylbutanoate + Nicotinamide adenine dinucleotide phosphate ⇌ (S)-2-Acetolactate + H+ + Nicotinamide adenine dinucleotide phosphate - reduced  (cytosol)
   Genes: ECSF_3615
   Rhea 22070, 22068; KEGG R04439; MetaNetX MNXR97523

13. 3-isopropylmalate dehydrogenase, EC 1.1.1.85
   3-Carboxy-2-hydroxy-4-methylpentanoate + Nicotinamide adenine dinucleotide → 3-Carboxy-4-methyl-2-oxopentanoate + H+ + Nicotinamide adenine dinucleotide - reduced  (cytosol)
   Genes: ECSF_0083
   Rhea 10894, 10893; KEGG R04426; MetaNetX MNXR100878

14. 2-Oxo-4-methyl-3-carboxypentanoate decarboxylation, EC 1.1.1.85
   3-Carboxy-4-methyl-2-oxopentanoate + H+ → 4-Methyl-2-oxopentanoate + CO2  (cytosol)
   Genes: none (spontaneous)
   Rhea 25078, 25080; KEGG R01652; MetaNetX MNXR102180

15. 3-isopropylmalate dehydratase, EC 4.2.1.33
   3-Carboxy-2-hydroxy-4-methylpentanoate ⇌ 2-Isopropylmaleate + H2O  (cytosol)
   Genes: ECSF_0081 and ECSF_0082
   Rhea 10679, 10677; KEGG R04001; MetaNetX MNXR100827

16. L-threonine deaminase, EC 4.3.1.19
   L-Threonine → 2-Oxobutanoate + Ammonium  (cytosol)
   Genes: ECSF_2957 or ECSF_3613
   Rhea 22108, 22111; KEGG R00996; MetaNetX MNXR104714

Genes: ECSF_3518, ECSF_3519, ECSF_0087, ECSF_0088, ECSF_3612, ECSF_3611, ECSF_3615, ECSF_0083, ECSF_0081, ECSF_0082, ECSF_0084, ECSF_3915, ECSF_2957, ECSF_3613, ECSF_3407

Subsystem: Valine, Leucine, and Isoleucine Metabolism